alpha-hydroxybenzoylglycine
Cricetulus griseus, Comparative Toxicogenomics Database, MeSH C066029

Interactions in context:
- alpha-hydroxybenzoylglycine inhibits the reaction [Tetranitromethane results in decreased activity of PAM protein] (PMID 16704972)
